Type: chemical
Organism: Homo sapiens

Targets:
1. [this chemical] up-regulates the activity of ADRA2A by chemical activation. PMID 9605427
2. [this chemical] up-regulates the activity of ADRA2B by chemical activation. PMID 9605427
3. [this chemical] up-regulates the activity of ADRA2C by chemical activation. PMID 9605427

Regulator: clonidine
Identifier: CHEBI:46631